Glycolipid transfer protein domain-containing protein 1 (gene GLTPD1, UniProt Q5TA50, HMDBP11444, locus 1p36.33)

Organism: Homo sapiens
General function: Involved in glycolipid transporter activity
Domains: GLTP (PF08718)

Associated metabolites
Cer(d18:1/12:0); Cer(d18:1/18:1(9Z)); Cer(d18:1/16:0); Cer(d18:1/18:0); Cer(d18:1/20:0); Cer(d18:1/22:0); Cer(d18:1/24:1(15Z)); Cer(d18:1/26:0); Cer(d18:1/24:0); Cer(d18:1/25:0); Cer(t18:0/16:0); Cer(d18:1/23:0); Cer(d18:0/12:0); Cer(d18:0/14:0); Cer(d18:0/16:0); Cer(d18:0/18:0); Cer(d18:0/18:1(11Z)); Cer(d18:0/18:1(9Z)); Cer(d18:0/20:0); Cer(d18:0/22:0); Cer(d18:0/22:1(13Z)); Cer(d18:0/23:0); Cer(d18:0/24:0); Cer(d18:0/24:1(15Z)); Cer(d18:0/25:0); Cer(d18:0/26:0); Cer(d18:0/26:1(17Z)); Cer(d18:1/14:0); Cer(d18:1/18:1(11Z)); Cer(d18:1/22:1(13Z)); Sphingosine; Sphingosine 1-phosphate; Glucosylsphingosine; Galactosylsphingosine; Phytosphingosine; Phytosphingosine-1-P; Sphinganine; Sphinganine 1-phosphate; 3-Dehydrosphinganine; 3-O-Sulfogalactosylceramide (d18:1/24:0); Galabiosylceramide (d18:1/9Z-18:1); Galabiosylceramide (d18:1/16:0); Galabiosylceramide (d18:1/18:0); Galabiosylceramide (d18:1/20:0); Galabiosylceramide (d18:1/22:0); Galabiosylceramide (d18:1/24:1(15Z)); Galabiosylceramide (d18:1/26:1(17Z)); Galabiosylceramide (d18:1/26:0); Galabiosylceramide (d18:1/24:0); Galabiosylceramide (d18:1/25:0); LacCer(d18:1/12:0); LacCer(d18:1/24:1(15Z)); LacCer(d18:1/26:1(17Z)); LacCer(d18:1/26:0); LacCer(d18:1/25:0); Trihexosylceramide (d18:1/12:0); Trihexosylceramide (d18:1/9Z-18:1); Trihexosylceramide (d18:1/16:0); Trihexosylceramide (d18:1/18:0); Trihexosylceramide (d18:1/20:0); Trihexosylceramide (d18:1/22:0); Trihexosylceramide (d18:1/24:1(15Z)); Trihexosylceramide (d18:1/26:1(17Z)); Trihexosylceramide (d18:1/24:0); Trihexosylceramide (d18:1/25:0); Tetrahexosylceramide (d18:1/12:0); Tetrahexosylceramide (d18:1/9Z-18:1); Tetrahexosylceramide (d18:1/16:0); Tetrahexosylceramide (d18:1/18:0); Tetrahexosylceramide (d18:1/20:0); Tetrahexosylceramide (d18:1/22:0); Tetrahexosylceramide (d18:1/24:1(15Z)); Tetrahexosylceramide (d18:1/26:1(17Z)); Tetrahexosylceramide (d18:1/26:0); Tetrahexosylceramide (d18:1/24:0); Tetrahexosylceramide (d18:1/25:0); GlcCer(d18:1/12:0); GlcCer(d18:1/9Z-18:1); GlcCer(d18:1/16:0); GlcCer(d18:1/18:0); GlcCer(d18:1/20:0); GlcCer(d18:1/22:0); GlcCer(d18:1/24:1(15Z)); GlcCer(d18:1/26:1(17Z)); GlcCer(d18:1/26:0); GlcCer(d18:1/24:0); GlcCer(d18:1/25:0); LacCer(d18:1/16:0); Dihydroceramide; Galactosylceramide (d18:1/16:0); Galactosylceramide (d18:1/18:0); Galactosylceramide (d18:1/20:0); Galactosylceramide (d18:1/22:0); Galactosylceramide (d18:1/24:1(15Z)); Galactosylceramide (d18:1/26:1(17Z)); Galactosylceramide (d18:1/18:1(9Z)); LacCer(d18:1/18:0); Lactosyceramide (d18:1/18:1(9Z)); LacCer(d18:1/22:0); LacCer(d18:1/24:0); Inositol-P-ceramide; Mannosyl-diinositol-phosphorylceramide; Mannosyl-inositol-phosphorylceramide; 3-O-Sulfogalactosylceramide (d18:1/12:0); 3-O-Sulfogalactosylceramide (d18:1/14:0); 3-O-Sulfogalactosylceramide (d18:1/16:0); 3-O-Sulfogalactosylceramide (d18:1/18:0); 3-O-Sulfogalactosylceramide (d18:1/20:0); 3-O-Sulfogalactosylceramide (d18:1/22:0); 3-O-Sulfogalactosylceramide (d18:1/18:1(9Z)); 3-O-Sulfogalactosylceramide (d18:1/24:1(15Z)); 3-O-Sulfogalactosylceramide (d18:1/26:1(17Z)); Galactosylceramide (d18:1/12:0); Galactosylceramide (d18:1/14:0); SM(d18:1/18:0); SM(d18:0/16:0); SM(d18:1/16:0); SM(d16:1/24:1(15Z)); SM(d17:1/24:0); SM(d17:1/24:1(15Z)); SM(d18:1/24:0); SM(d18:1/26:0); SM(d19:1/24:1(15Z)); SM(d18:0/12:0); SM(d18:0/14:0); SM(d18:0/18:0); SM(d18:0/18:1(11Z)); SM(d18:0/18:1(9Z)); SM(d18:0/20:0); SM(d18:0/22:0); SM(d18:0/22:1(13Z)); SM(d18:0/23:0); SM(d18:0/24:0); SM(d18:0/24:1(15Z)); SM(d18:1/12:0); SM(d18:1/14:0); SM(d18:1/18:1(11Z)); SM(d18:1/18:1(9Z)); SM(d18:1/20:0); SM(d18:1/22:0); SM(d18:1/22:1(13Z)); SM(d18:1/23:0); SM(d18:1/24:1(15Z)); N-Glycoloylganglioside GM2; N-Glycoloylganglioside GM1; Ganglioside GM3 (d18:1/12:0); Ganglioside GM3 (d18:1/9Z-18:1); Ganglioside GM3 (d18:1/16:0); Ganglioside GM3 (d18:1/18:0); Ganglioside GM3 (d18:1/20:0); Ganglioside GM3 (d18:1/22:0); Ganglioside GM3 (d18:1/24:1(15Z)); Ganglioside GM3 (d18:1/26:1(17Z))); Ganglioside GM3 (d18:1/26:0); Ganglioside GM3 (d18:1/24:0); Ganglioside GM3 (d18:1/25:0); Ganglioside GM1 (18:1/12:0); Ganglioside GM1 (18:1/9Z-18:1); Ganglioside GM1 (18:1/16:0); Ganglioside GM1 (18:1/18:0); Ganglioside GM1 (18:1/20:0); Ganglioside GM1 (18:1/22:0); Ganglioside GM1 (d18:1/24:1(15Z)); Ganglioside GM1 (d18:1/26:1(17Z))); Ganglioside GM1 (d18:1/26:0); Ganglioside GM1 (d18:1/24:0); Ganglioside GM1 (d18:1/25:0); Ganglioside GM2 (d18:1/12:0); Ganglioside GM2 (d18:1/9Z-18:1); Ganglioside GM2 (d18:1/16:0); Ganglioside GM2 (d18:1/18:0); Ganglioside GM2 (d18:1/20:0); Ganglioside GM2 (d18:1/22:0); Ganglioside GM2 (d18:1/24:1(15Z)); Ganglioside GM2 (d18:1/26:1(17Z)); Ganglioside GM2 (d18:1/26:0); Ganglioside GM2 (d18:1/24:0); Ganglioside GM2 (d18:1/25:0); Ganglioside GM1 (d18:0/12:0); Ganglioside GM1 (d18:0/14:0); Ganglioside GM1 (d18:0/16:0); Ganglioside GM1 (d18:0/18:0); Ganglioside GM1 (d18:0/18:1(11Z)); Ganglioside GM1 (d18:0/18:1(9Z)); Ganglioside GM1 (d18:0/20:0); Ganglioside GM1 (d18:0/22:0); Ganglioside GM1 (d18:0/22:1(13Z)); Ganglioside GM1 (d18:0/23:0); Ganglioside GM1 (d18:0/24:0); Ganglioside GM1 (d18:0/24:1(15Z)); Ganglioside GM1 (d18:0/25:0); Ganglioside GM1 (d18:0/26:0); Ganglioside GM1 (d18:0/26:1(17Z)); Ganglioside GM1 (d18:1/14:0); Ganglioside GM1 (d18:1/18:1(11Z)); Ganglioside GM1 (d18:1/22:1(13Z)); Ganglioside GM1 (d18:1/23:0); Ganglioside GM2 (d18:0/12:0); Ganglioside GM2 (d18:0/14:0); Ganglioside GM2 (d18:0/16:0); Ganglioside GM2 (d18:0/18:0); Ganglioside GM2 (d18:0/18:1(11Z)); Ganglioside GM2 (d18:0/18:1(9Z)); Ganglioside GM2 (d18:0/20:0); Ganglioside GM2 (d18:0/22:0); Ganglioside GM2 (d18:0/22:1(13Z)); Ganglioside GM2 (d18:0/23:0); Ganglioside GM2 (d18:0/24:0); Ganglioside GM2 (d18:0/24:1(15Z)); Ganglioside GM2 (d18:0/25:0); Ganglioside GM2 (d18:0/26:0); Ganglioside GM2 (d18:0/26:1(17Z)); Ganglioside GM2 (d18:1/14:0); Ganglioside GM2 (d18:1/18:1(11Z)); Ganglioside GM2 (d18:1/22:1(13Z)); Ganglioside GM2 (d18:1/23:0); Ganglioside GM3 (d18:0/12:0); Ganglioside GM3 (d18:0/14:0); Ganglioside GM3 (d18:0/16:0); Ganglioside GM3 (d18:0/18:0); Ganglioside GM3 (d18:0/18:1(11Z)); Ganglioside GM3 (d18:0/18:1(9Z)); Ganglioside GM3 (d18:0/20:0); Ganglioside GM3 (d18:0/22:0); Ganglioside GM3 (d18:0/22:1(13Z)); Ganglioside GM3 (d18:0/23:0); Ganglioside GM3 (d18:0/24:0); Ganglioside GM3 (d18:0/24:1(15Z)); Ganglioside GM3 (d18:0/25:0); Ganglioside GM3 (d18:0/26:0); Ganglioside GM3 (d18:0/26:1(17Z)); Ganglioside GM3 (d18:1/14:0); Ganglioside GM3 (d18:1/18:1(11Z)); Ganglioside GM3 (d18:1/22:1(13Z)); Ganglioside GM3 (d18:1/23:0); Ganglioside GT1b (d18:0/12:0); Ganglioside GT1b (d18:0/14:0); Ganglioside GT1b (d18:0/16:0); Ganglioside GT1b (d18:0/18:0); Ganglioside GT1b (d18:0/18:1(11Z)); Ganglioside GT1b (d18:0/18:1(9Z)); Ganglioside GT1b (d18:0/20:0); Ganglioside GT1b (d18:0/22:0); Ganglioside GT1b (d18:0/22:1(13Z)); Ganglioside GT1b (d18:0/23:0); Ganglioside GT1b (d18:0/24:0); Ganglioside GT1b (d18:0/24:1(15Z)); Ganglioside GT1b (d18:0/25:0); Ganglioside GT1b (d18:0/26:0); Ganglioside GT1b (d18:0/26:1(17Z)); Ganglioside GT1b (d18:1/12:0); Ganglioside GT1b (d18:1/14:0); Ganglioside GT1b (d18:1/16:0); Ganglioside GT1b (d18:1/18:0); Ganglioside GT1b (d18:1/18:1(11Z)); Ganglioside GT1b (d18:1/18:1(9Z)); Ganglioside GT1b (d18:1/20:0); Ganglioside GT1b (d18:1/22:0); Ganglioside GT1b (d18:1/22:1(13Z)); Ganglioside GT1b (d18:1/23:0); Ganglioside GT1b (d18:1/24:0); Ganglioside GT1b (d18:1/24:1(15Z)); Ganglioside GT1b (d18:1/25:0); Ganglioside GT1b (d18:1/26:0); Ganglioside GT1b (d18:1/26:1(17Z)); Ganglioside GT1c (d18:0/12:0); Ganglioside GT1c (d18:0/14:0); Ganglioside GT1c (d18:0/16:0); Ganglioside GT1c (d18:0/18:0); Ganglioside GT1c (d18:0/18:1(11Z)); Ganglioside GT1c (d18:0/18:1(9Z)); Ganglioside GT1c (d18:0/20:0); Ganglioside GT1c (d18:0/22:0); Ganglioside GT1c (d18:0/22:1(13Z)); Ganglioside GT1c (d18:0/23:0); Ganglioside GT1c (d18:0/24:0); Ganglioside GT1c (d18:0/24:1(15Z)); Ganglioside GT1c (d18:0/25:0); Ganglioside GT1c (d18:0/26:0); Ganglioside GT1c (d18:0/26:1(17Z)); Ganglioside GT1c (d18:1/12:0); Ganglioside GT1c (d18:1/14:0); Ganglioside GT1c (d18:1/16:0); Ganglioside GT1c (d18:1/18:0); Ganglioside GT1c (d18:1/18:1(11Z)); Ganglioside GT1c (d18:1/18:1(9Z)); Ganglioside GT1c (d18:1/20:0); Ganglioside GT1c (d18:1/22:0); Ganglioside GT1c (d18:1/22:1(13Z)); Ganglioside GT1c (d18:1/23:0); Ganglioside GT1c (d18:1/24:0); Ganglioside GT1c (d18:1/24:1(15Z)); Ganglioside GT1c (d18:1/25:0); Ganglioside GT1c (d18:1/26:0); Ganglioside GT1c (d18:1/26:1(17Z)); Ganglioside GT2 (d18:0/12:0); Ganglioside GT2 (d18:0/14:0); Ganglioside GT2 (d18:0/16:0); Ganglioside GT2 (d18:0/18:0); Ganglioside GT2 (d18:0/18:1(11Z)); Ganglioside GT2 (d18:0/18:1(9Z)); Ganglioside GT2 (d18:0/20:0); Ganglioside GT2 (d18:0/22:0); Ganglioside GT2 (d18:0/22:1(13Z)); Ganglioside GT2 (d18:0/23:0); Ganglioside GT2 (d18:0/24:0); Ganglioside GT2 (d18:0/24:1(15Z)); Ganglioside GT2 (d18:0/25:0); Ganglioside GT2 (d18:0/26:0); Ganglioside GT2 (d18:0/26:1(17Z)); Ganglioside GT2 (d18:1/12:0); Ganglioside GT2 (d18:1/14:0); Ganglioside GT2 (d18:1/16:0); Ganglioside GT2 (d18:1/18:0); Ganglioside GT2 (d18:1/18:1(11Z)); Ganglioside GT2 (d18:1/18:1(9Z)); Ganglioside GT2 (d18:1/20:0); Ganglioside GT2 (d18:1/22:0); Ganglioside GT2 (d18:1/22:1(13Z)); Ganglioside GT2 (d18:1/23:0); Ganglioside GT2 (d18:1/24:0); Ganglioside GT2 (d18:1/24:1(15Z)); Ganglioside GT2 (d18:1/25:0); Ganglioside GT2 (d18:1/26:0); Ganglioside GT2 (d18:1/26:1(17Z)); Ganglioside GT3 (d18:0/12:0); Ganglioside GT3 (d18:0/14:0); Ganglioside GT3 (d18:0/16:0); Ganglioside GT3 (d18:0/18:0); Ganglioside GT3 (d18:0/18:1(11Z)); Ganglioside GT3 (d18:0/18:1(9Z)); Ganglioside GT3 (d18:0/20:0); Ganglioside GT3 (d18:0/22:0); Ganglioside GT3 (d18:0/22:1(13Z)); Ganglioside GT3 (d18:0/23:0); Ganglioside GT3 (d18:0/24:0); Ganglioside GT3 (d18:0/24:1(15Z)); Ganglioside GT3 (d18:0/25:0); Ganglioside GT3 (d18:0/26:0); Ganglioside GT3 (d18:0/26:1(17Z)); Ganglioside GT3 (d18:1/12:0); Ganglioside GT3 (d18:1/14:0); Ganglioside GT3 (d18:1/16:0); Ganglioside GT3 (d18:1/18:0); Ganglioside GT3 (d18:1/18:1(11Z)); Ganglioside GT3 (d18:1/18:1(9Z)); Ganglioside GT3 (d18:1/20:0); Ganglioside GT3 (d18:1/22:0); Ganglioside GT3 (d18:1/22:1(13Z)); Ganglioside GT3 (d18:1/23:0); Ganglioside GT3 (d18:1/24:0); Ganglioside GT3 (d18:1/24:1(15Z)); Ganglioside GT3 (d18:1/25:0); Ganglioside GT3 (d18:1/26:0); Ganglioside GT3 (d18:1/26:1(17Z)); Ganglioside GD3 (d18:1/12:0); Ganglioside GD3 (d18:1/9Z-18:1); Ganglioside GD3 (d18:1/16:0); Ganglioside GD3 (d18:1/18:0); Ganglioside GD3 (d18:1/20:0); Ganglioside GD3 (d18:1/22:0); Ganglioside GD3 (d18:1/24:1(15Z)); Ganglioside GD3 (d18:1/26:1(17Z)); Ganglioside GD3 (d18:1/26:0); Ganglioside GD3 (d18:1/24:0); Ganglioside GD3 (d18:1/25:0); Ganglioside GD2 (d18:1/12:0); Ganglioside GD2 (d18:1/9Z-18:1); Ganglioside GD2 (d18:1/16:0); Ganglioside GD2 (d18:1/18:0); Ganglioside GD2 (d18:1/20:0); Ganglioside GD2 (d18:1/22:0); Ganglioside GD2 (d18:1/24:1(15Z)); Ganglioside GD2 (d18:1/26:1(15Z)); Ganglioside GD2 (d18:1/26:0); Ganglioside GD2 (d18:1/24:0); Ganglioside GD2 (d18:1/25:0); Ganglioside GD1a (d18:0/12:0); Ganglioside GD1a (d18:0/14:0); Ganglioside GD1a (d18:0/16:0); Ganglioside GD1a (d18:0/18:0); Ganglioside GD1a (d18:0/18:1(11Z)); Ganglioside GD1a (d18:0/18:1(9Z)); Ganglioside GD1a (d18:0/20:0); Ganglioside GD1a (d18:0/22:0); Ganglioside GD1a (d18:0/22:1(13Z)); Ganglioside GD1a (d18:0/23:0); Ganglioside GD1a (d18:0/24:0); Ganglioside GD1a (d18:0/24:1(15Z)); Ganglioside GD1a (d18:0/25:0); Ganglioside GD1a (d18:0/26:0); Ganglioside GD1a (d18:0/26:1(17Z)); Ganglioside GD1a (d18:1/12:0); Ganglioside GD1a (d18:1/14:0); Ganglioside GD1a (d18:1/16:0); Ganglioside GD1a (d18:1/18:0); Ganglioside GD1a (d18:1/18:1(11Z)); Ganglioside GD1a (d18:1/18:1(9Z)); Ganglioside GD1a (d18:1/20:0); Ganglioside GD1a (d18:1/22:0); Ganglioside GD1a (d18:1/22:1(13Z)); Ganglioside GD1a (d18:1/23:0); Ganglioside GD1a (d18:1/24:0); Ganglioside GD1a (d18:1/24:1(15Z)); Ganglioside GD1a (d18:1/25:0); Ganglioside GD1a (d18:1/26:0); Ganglioside GD1a (d18:1/26:1(17Z)); Ganglioside GD1b (d18:0/12:0); Ganglioside GD1b (d18:0/14:0); Ganglioside GD1b (d18:0/16:0); Ganglioside GD1b (d18:0/18:0); Ganglioside GD1b (d18:0/18:1(11Z)); Ganglioside GD1b (d18:0/18:1(9Z)); Ganglioside GD1b (d18:0/20:0); Ganglioside GD1b (d18:0/22:0); Ganglioside GD1b (d18:0/22:1(13Z)); Ganglioside GD1b (d18:0/23:0); Ganglioside GD1b (d18:0/24:0); Ganglioside GD1b (d18:0/24:1(15Z)); Ganglioside GD1b (d18:0/25:0); Ganglioside GD1b (d18:0/26:0); Ganglioside GD1b (d18:0/26:1(17Z)); Ganglioside GD1b (d18:1/12:0); Ganglioside GD1b (d18:1/14:0); Ganglioside GD1b (d18:1/16:0); Ganglioside GD1b (d18:1/18:0); Ganglioside GD1b (d18:1/18:1(11Z)); Ganglioside GD1b (d18:1/18:1(9Z)); Ganglioside GD1b (d18:1/20:0); Ganglioside GD1b (d18:1/22:0); Ganglioside GD1b (d18:1/22:1(13Z)); Ganglioside GD1b (d18:1/23:0); Ganglioside GD1b (d18:1/24:0); Ganglioside GD1b (d18:1/24:1(15Z)); Ganglioside GD1b (d18:1/25:0); Ganglioside GD1b (d18:1/26:0); Ganglioside GD1b (d18:1/26:1(17Z)); Ganglioside GD2 (d18:0/12:0); Ganglioside GD2 (d18:0/14:0); Ganglioside GD2 (d18:0/16:0); Ganglioside GD2 (d18:0/18:0); Ganglioside GD2 (d18:0/18:1(11Z)); Ganglioside GD2 (d18:0/18:1(9Z)); Ganglioside GD2 (d18:0/20:0); Ganglioside GD2 (d18:0/22:0); Ganglioside GD2 (d18:0/22:1(13Z)); Ganglioside GD2 (d18:0/23:0); Ganglioside GD2 (d18:0/24:0); Ganglioside GD2 (d18:0/24:1(15Z)); Ganglioside GD2 (d18:0/25:0); Ganglioside GD2 (d18:0/26:0); Ganglioside GD2 (d18:0/26:1(17Z)); Ganglioside GD2 (d18:1/14:0); Ganglioside GD2 (d18:1/18:1(11Z)); Ganglioside GD2 (d18:1/22:1(13Z)); Ganglioside GD2 (d18:1/23:0); Ganglioside GD3 (d18:0/12:0); Ganglioside GD3 (d18:0/14:0); Ganglioside GD3 (d18:0/16:0); Ganglioside GD3 (d18:0/18:0); Ganglioside GD3 (d18:0/18:1(11Z)); Ganglioside GD3 (d18:0/18:1(9Z)); Ganglioside GD3 (d18:0/20:0); Ganglioside GD3 (d18:0/22:0); Ganglioside GD3 (d18:0/22:1(13Z)); Ganglioside GD3 (d18:0/23:0); Ganglioside GD3 (d18:0/24:0); Ganglioside GD3 (d18:0/24:1(15Z)); Ganglioside GD3 (d18:0/25:0); Ganglioside GD3 (d18:0/26:0); Ganglioside GD3 (d18:0/26:1(17Z)); Ganglioside GD3 (d18:1/14:0); Ganglioside GD3 (d18:1/18:1(11Z)); Ganglioside GD3 (d18:1/22:1(13Z)); Ganglioside GD3 (d18:1/23:0); Ganglioside GQ1c (d18:0/12:0); Ganglioside GQ1c (d18:0/14:0); Ganglioside GQ1c (d18:0/16:0); Ganglioside GQ1c (d18:0/18:0); Ganglioside GQ1c (d18:0/18:1(11Z)); Ganglioside GQ1c (d18:0/18:1(9Z)); Ganglioside GQ1c (d18:0/20:0); Ganglioside GQ1c (d18:0/22:0); Ganglioside GQ1c (d18:0/22:1(13Z)); Ganglioside GQ1c (d18:0/23:0); Ganglioside GQ1c (d18:0/24:0); Ganglioside GQ1c (d18:0/24:1(15Z)); Ganglioside GQ1c (d18:0/25:0); Ganglioside GQ1c (d18:0/26:0); Ganglioside GQ1c (d18:0/26:1(17Z)); Ganglioside GQ1c (d18:1/12:0); Ganglioside GQ1c (d18:1/14:0); Ganglioside GQ1c (d18:1/16:0); Ganglioside GQ1c (d18:1/18:0); Ganglioside GQ1c (d18:1/18:1(11Z)); Ganglioside GQ1c (d18:1/18:1(9Z)); Ganglioside GQ1c (d18:1/20:0); Ganglioside GQ1c (d18:1/22:0); Ganglioside GQ1c (d18:1/22:1(13Z)); Ganglioside GQ1c (d18:1/23:0); Ganglioside GQ1c (d18:1/24:0); Ganglioside GQ1c (d18:1/24:1(15Z)); Ganglioside GQ1c (d18:1/25:0); Ganglioside GQ1c (d18:1/26:0); Ganglioside GQ1c (d18:1/26:1(17Z)); SM(d18:1/26:1(17Z)); SM(d18:0/14:1(9Z)(OH)); SM(d18:0/16:1(9Z)(OH)); SM(d18:0/16:1(9Z)); SM(d18:0/20:2(11Z,14Z)); SM(d18:0/22:1(13Z)(OH)); SM(d18:0/22:2(13Z,16Z)(OH)); SM(d18:0/22:3(10Z,13Z,16Z)); SM(d18:0/24:1(15Z)(OH))

Gene Ontology
Component: cell part; intracellular part; cytoplasm
Function: transporter activity; substrate-specific transporter activity; lipid binding; binding; glycolipid transporter activity; glycolipid binding; lipid transporter activity
Process: glycolipid transport; lipid transport; transport; establishment of localization

References
PMID 15489334, PMID 16710414